Possible Homo sapiens genes, matched automatically to the figure's text: EGFR, FASN, PC

Caption: Key metabolite pathways in breast cancer subtypes. (A) Serine, glutamic acid, and glutamate levels increase in the Amino Acid Metabolism pathway, contributing to the Warburg effect, activation of the TCA cycle, and elevated levels of α-ketoglutaric acid. (B) Citrulline formation in the mitochondria, elevated in Group 2, contributes to the urea cycle and arginine synthesis. (C) HER2 and EGFR receptors enhance SCD1 expression by converting saturated phospholipids into monounsaturated phosphocholine and phosphoethanolamine. This process is accompanied by an increased abundance of SREBP1, a transcription factor initially synthesized as pre-SREBP1 in the endoplasmic reticulum (ER). It undergoes proteolytic cleavage by S1P and S2P in the Golgi apparatus, releasing the active nSREBP1 fragment, which translocates to the nucleus and binds to the sterol regulatory element-1 (SRE1) on DNA. This panel is reused from our previously published article in Scientific Reports (Shahnazari et al., 2024) under the Creative Commons Attribution 4.0 International (CC BY 4.0) license (D) Formation of Diacylglycerol (DAG), TAG, and monounsaturated phosphocholines (PC 30:1 and PC 32:1). Abbreviations of Key Compounds and Enzymes: SCD1: Stearoyl-CoA desaturase-1; SREBP1: Sterol regulatory element-binding protein 1; EGFR: Epidermal growth factor receptor; DGAT: Diacylglycerol acyltransferase; G3P: Glycerol-3-phosphate; LPA: Lysophosphatidic acid; GPAT: Glycerol-3-phosphate acyltransferase; LPAAT: LPA acyltransferase; DGK: Diacylglycerol kinase; mTOR: Mammalian target of rapamycin; FASN: Fatty acid synthase; SLC1A5: Solute carrier family 1 member 5
Paper: Uncovering subtype-specific metabolic signatures in breast cancer through multimodal integration, attention-based deep learning, and self-organizing maps. Parisa Shahnazari, et al. Sci Rep. 2025;15(NA). PMC12217064, F9
Pathway figure: Key metabolite pathways in breast cancer subtypes
